Organism: Bacillus subtilis 168
Source: DBTBS 4.1

Genes
Genes Synonyms Direction Genome position Function COG ID
yhjE
+ 1121550..1122173 COG0398S
sipV yhjF + 1122175..1122681 COG0681U

Operon evidence: Genome analysis
Reference:

Promoters

Binding factor Regulation Location Absolute position Binding seq.(cis-element) Experimental evidence
LexA Negative ND 1121414..1121437 CTAAGGGAACGTTTGTTCTATTTG Au N, et al. (2005): GS

Terminator

Terminator sequence Absolute position Position from stop codon Free energy [kcal/mol] Downstream of
CTGATGCCGAATAAAAAGACGCTAATTGAAGAGGCGTCTTTTTGTATGCCGTT
                 >>>>>>         <<<<<<
1122685..1122705
4..24
-10.2
sipV

Regulated operon: yhjE-sipV
